alcohol dehydrogenase

Organism: Saccharomyces cerevisiae S288C

Subunits
alcohol dehydrogenase subunit I (ADH7, UniProt P25377), EC 1.1.1.2. NADP-dependent alcohol dehydrogenase with a broad substrate specificity.
alcohol dehydrogenase subunit 2 (ADH6, UniProt Q04894), EC 1.1.1.2. NADP-dependent alcohol dehydrogenase with a broad substrate specificity.

Reactions catalysed
Glycerol + NADP <=> Glyceraldehyde + NADPH + Hydrogen Ion
Phenylacetaldehyde + Hydrogen Ion + NADH => 2-Phenylethanol + NAD
4-Hydroxyphenylacetaldehyde + NADH + Hydrogen Ion => NAD + Tyrosol
Indoleacetaldehyde + NADH + Hydrogen Ion => NAD + Tryptophol
Acetaldehyde + Hydrogen Ion + NADH <=> Ethanol + NAD
2-Methylpropanal + NADH + Hydrogen Ion => Isobutanol + NAD
Iso-Valeraldehyde + NADH + Hydrogen Ion <=> NAD + Isopentanol
()-2-Methylbutanal + NADH + Hydrogen Ion => (S)-2-Methyl-1-butanol + NAD